Reaction catalysed:
- an N-acyl-L-homoserine lactone + H2O = L-homoserine lactone + a carboxylate
Rhea reactions: an N-acyl-L-homoserine lactone + H2O = L-homoserine lactone + a carboxylate (RHEA:18937)
Pathways recorded on its proteins:
- Amino-acid biosynthesis; L-phenylalanine biosynthesis; phenylpyruvate from prephenate (1)

Swiss-Prot proteins (15 in 8 organisms):
- Komagataeibacter europaeus (Gluconacetobacter europaeus): gqqA (A0A0M0ELU2)
- Pseudomonas aeruginosa (strain ATCC 15692 / DSM 22644 / CIP 104116 / JCM 14847 / LMG 12228 / 1C / PRS 101 / PAO1): pvdQ (Q9I194), quiP (Q9I4U2)
- Pseudomonas fluorescens (strain ATCC BAA-477 / NRRL B-23932 / Pf-5): pvdQ (Q4KCM5), quiP (Q4KH86)
- Pseudomonas fluorescens (strain Pf0-1): pvdQ (Q3KD51), quiP (Q3KH00)
- Pseudomonas putida (strain ATCC 47054 / DSM 6125 / CFBP 8728 / NCIMB 11950 / KT2440): pvdQ (Q88IU8), quiP (Q88NU6)
- Pseudomonas savastanoi pv. phaseolicola (strain 1448A / Race 6) (Pseudomonas syringae pv. phaseolicola (strain 1448A / Race 6)): pvdQ (Q48KB0), quiP (Q48LS4)
- Pseudomonas syringae pv. syringae (strain B728a): pvdQ (Q4ZV08), quiP (Q4ZPM1)
- Pseudomonas syringae pv. tomato (strain ATCC BAA-871 / DC3000): pvdQ (Q884D2), quiP (Q87XP3)

This is EC 3.5.1.97, acyl-homoserine-lactone acylase.
Other names: acyl-homoserine lactone acylase; AHL-acylase; N-acyl-homoserine lactone acylase; quorum-quenching AHL acylase; quorum-quenching enzyme
Class: Hydrolases (EC 3.-.-.-) > Acting on carbon-nitrogen bonds, other than peptide bonds (EC 3.5.-.-) > In linear amides (EC 3.5.1.-)
Comments:
- Acyl-homoserine lactones (AHLs) are produced by a number of bacterial species and are used by them to regulate the expression of virulence genes in a process known as quorum-sensing.
- Each bacterial cell has a basal level of AHL and, once the population density reaches a critical level, it triggers AHL-signaling which, in turn, initiates the expression of particular virulence genes.
- Plants or animals capable of degrading AHLs would have a therapeutic advantage in avoiding bacterial infection as they could prevent AHL-signaling and the expression of virulence genes in quorum-sensing bacteria.
- This quorum-quenching enzyme removes the fatty-acid side chain from the homoserine lactone ring of AHL-dependent quorum-sensing signal molecules.
- It has broad specificity for AHLs with side changes ranging in length from 11 to 14 carbons.
- Substituents at the 3'-position, as found in N-(3-oxododecanoyl)-L-homoserine lactone, do not affect this activity.
